Curated chemical-gene interactions, Comparative Toxicogenomics Database (part 2 of 2)
Organism: Homo sapiens

- [Tetradecanoylphorbol Acetate co-treated with the compound] results in increased expression of and results in increased secretion of CXCL8 protein (PMID 24964617)
- TNF protein affects the reaction [the compound results in increased secretion of CXCL8 protein] (PMID 15679580)
- 2-(4-morpholinyl)-8-phenyl-4H-1-benzopyran-4-one inhibits the reaction [Selenium inhibits the reaction [the compound results in increased expression of CYCS protein]] (PMID 34612572)
- Selenium inhibits the reaction [the compound results in increased expression of CYCS protein] (PMID 34612572)
- BAY 11-7085 inhibits the reaction [the compound results in increased expression of EBI3 mRNA] (PMID 30421605)
- TLR4 protein affects the reaction [the compound results in increased expression of EBI3 mRNA] (PMID 30421605)
- [macrophage stimulatory lipopeptide 2 co-treated with the compound] results in increased expression of EFNA1 mRNA (PMID 18832182)
- [macrophage stimulatory lipopeptide 2 co-treated with the compound] results in increased expression of EFNA3 mRNA (PMID 18832182)
- Ascorbic Acid inhibits the reaction [the compound results in increased expression of EPAS1 protein] (PMID 16288478)
- [HIF1A mRNA co-treated with EPAS1 mRNA] affects the reaction [the compound results in decreased expression of USP28 protein] (PMID 20046830)
- [HIF1A mRNA co-treated with EPAS1 mRNA] affects the reaction [the compound results in increased degradation of MYC protein] (PMID 20046830)
- FBXW7 mRNA affects the reaction [the compound results in increased degradation of MYC protein] (PMID 20046830)
- FBXW7 protein affects the reaction [the compound results in increased degradation of MYC protein] (PMID 20046830)
- Ascorbic Acid inhibits the reaction [the compound results in decreased hydroxylation of HIF1A protein] (PMID 19074761)
- Ascorbic Acid inhibits the reaction [the compound results in increased expression of HIF1A protein] (PMID 16288478)
- Ascorbic Acid inhibits the reaction [the compound results in increased stability of HIF1A protein] (PMID 17382205)
- [chromium hexavalent ion co-treated with the compound] results in increased expression of HIF1A protein (PMID 17382205)
- Dinoprostone promotes the reaction [the compound results in increased expression of and results in increased activity of HIF1A protein] (PMID 23526216)
- HIF1A mRNA affects the reaction [[the compound co-treated with macrophage stimulatory lipopeptide 2] results in increased secretion of IL6 protein] (PMID 20600219)
- HIF1A protein promotes the reaction [[macrophage stimulatory lipopeptide 2 co-treated with the compound] results in increased expression of PTGS2 mRNA] (PMID 18832182)
- HIF1A protein promotes the reaction [[macrophage stimulatory lipopeptide 2 co-treated with the compound] results in increased expression of PTGS2 protein] (PMID 18832182)
- HIF1A protein promotes the reaction [[macrophage stimulatory lipopeptide 2 co-treated with the compound] results in increased secretion of VEGFA protein] (PMID 18832182)
- [macrophage stimulatory lipopeptide 2 co-treated with the compound] results in decreased expression of HIF1A mRNA (PMID 18832182)
- macrophage stimulatory lipopeptide 2 co-treated with [the compound results in increased expression of HIF1A protein] (PMID 18832182)
- the compound affects the localization of and results in increased stability of HIF1A protein (PMID 17382205)
- [the compound co-treated with Dinoprostone] results in increased expression of HIF1A protein (PMID 18832182, 23526216)
- [the compound co-treated with macrophage stimulatory lipopeptide 2] results in increased expression of HIF1A protein (PMID 20600219)
- the compound promotes the reaction [Oxygen deficiency results in increased expression of HIF1A protein] (PMID 23568779)
- the compound results in increased expression of and results in increased activity of HIF1A protein (PMID 23526216)
- [potassium chromate(VI) co-treated with the compound] results in increased expression of HIF1A protein (PMID 17382205)
- SB 203580 inhibits the reaction [[the compound co-treated with Dinoprostone] results in increased expression of HIF1A protein] (PMID 23526216)
- SB 203580 inhibits the reaction [the compound results in increased expression of HIF1A protein] (PMID 23526216)
- [U 0126 co-treated with SB 203580] inhibits the reaction [[the compound co-treated with macrophage stimulatory lipopeptide 2] results in increased expression of HIF1A protein] (PMID 20600219)
- U 0126 inhibits the reaction [[the compound co-treated with macrophage stimulatory lipopeptide 2] results in increased expression of HIF1A protein] (PMID 20600219)
- Cholecalciferol inhibits the reaction [the compound results in increased secretion of IFNG protein] (PMID 15663561)
- Cyclosporine inhibits the reaction [the compound results in increased secretion of IFNG protein] (PMID 15663561)
- Dimethyl Fumarate inhibits the reaction [the compound results in increased secretion of IFNG protein] (PMID 15663561)
- Hydrocortisone inhibits the reaction [the compound results in increased secretion of IFNG protein] (PMID 15663561)
- IFNG protein promotes the reaction [the compound results in increased expression of IL27 mRNA] (PMID 30421605)
- [the compound co-treated with Ionomycin co-treated with Tetradecanoylphorbol Acetate] results in decreased expression of IFNG mRNA (PMID 29594315)
- Zinc Sulfate inhibits the reaction [the compound results in increased secretion of IFNG protein] (PMID 14650623)
- 2-(2-amino-3-methoxyphenyl)-4H-1-benzopyran-4-one promotes the reaction [the compound results in increased secretion of IL12B protein] (PMID 19101624)
- BAY 11-7085 inhibits the reaction [the compound results in increased secretion of IL12B protein] (PMID 17636246, 20525893)
- pyrazolanthrone inhibits the reaction [the compound results in increased secretion of IL12B protein] (PMID 19101624)
- SB 203580 inhibits the reaction [the compound results in increased secretion of IL12B protein] (PMID 19101624, 20525893)
- [Tetradecanoylphorbol Acetate co-treated with the compound] results in increased expression of and results in increased secretion of IL1B protein (PMID 24964617)
- Zinc Sulfate inhibits the reaction [the compound results in increased secretion of IL1B protein] (PMID 14650623)
- [the compound co-treated with Ionomycin co-treated with Tetradecanoylphorbol Acetate] results in decreased expression of IL2 mRNA (PMID 29594315)
- BAY 11-7085 inhibits the reaction [the compound results in increased expression of IL27 mRNA] (PMID 30421605)
- Janus Kinase Inhibitors inhibits the reaction [the compound results in increased secretion of IL27 mRNA] (PMID 30421605)
- SB 203580 inhibits the reaction [the compound results in increased expression of IL27 mRNA] (PMID 30421605)
- TLR4 protein affects the reaction [the compound results in increased expression of IL27 mRNA] (PMID 30421605)
- Cyclosporine inhibits the reaction [the compound results in increased secretion of IL5 protein] (PMID 15663561)
- Diclofenac inhibits the reaction [the compound results in increased secretion of IL5 protein] (PMID 15663561)
- Hydrocortisone inhibits the reaction [the compound results in increased secretion of IL5 protein] (PMID 15663561)
- 2-(2-amino-3-methoxyphenyl)-4H-1-benzopyran-4-one inhibits the reaction [[the compound co-treated with macrophage stimulatory lipopeptide 2] results in increased secretion of IL6 protein] (PMID 20600219)
- 2-(2-amino-3-methoxyphenyl)-4H-1-benzopyran-4-one inhibits the reaction [the compound results in increased secretion of IL6 protein] (PMID 19101624)
- 2-(4-morpholinyl)-8-phenyl-4H-1-benzopyran-4-one inhibits the reaction [[the compound co-treated with macrophage stimulatory lipopeptide 2] results in increased secretion of IL6 protein] (PMID 20600219)
- BAY 11-7085 inhibits the reaction [the compound results in increased secretion of IL6 protein] (PMID 17636246)
- [macrophage stimulatory lipopeptide 2 co-treated with the compound] results in increased expression of IL6 mRNA (PMID 18832182)
- [the compound co-treated with macrophage stimulatory lipopeptide 2] results in increased expression of IL6 mRNA (PMID 20600219)
- [the compound co-treated with macrophage stimulatory lipopeptide 2] results in increased secretion of IL6 protein (PMID 20600219)
- the compound results in increased expression of and results in increased secretion of IL6 protein (PMID 25673294)
- PTGS2 mRNA affects the reaction [[the compound co-treated with macrophage stimulatory lipopeptide 2] results in increased secretion of IL6 protein] (PMID 20600219)
- pyrazolanthrone inhibits the reaction [the compound results in increased expression of IL6 protein] (PMID 35499276)
- pyrazolanthrone inhibits the reaction [the compound results in increased secretion of IL6 protein] (PMID 19101624)
- SB 203580 inhibits the reaction [[the compound co-treated with macrophage stimulatory lipopeptide 2] results in increased secretion of IL6 protein] (PMID 20600219)
- SB 203580 inhibits the reaction [the compound results in increased expression of IL6 protein] (PMID 35499276)
- SB 203580 inhibits the reaction [the compound results in increased secretion of IL6 protein] (PMID 19101624)
- [Tetradecanoylphorbol Acetate co-treated with the compound] results in increased expression of and results in increased secretion of IL6 protein (PMID 24964617)
- U 0126 inhibits the reaction [[the compound co-treated with macrophage stimulatory lipopeptide 2] results in increased secretion of IL6 protein] (PMID 20600219)
- U 0126 inhibits the reaction [the compound results in increased expression of IL6 protein] (PMID 35499276)
- Acetylcysteine inhibits the reaction [the compound results in increased expression of IRF1 protein] (PMID 20525893)
- Puromycin inhibits the reaction [the compound results in increased expression of IRF1 protein] (PMID 20525893)
- Potassium Dichromate inhibits the reaction [the compound results in increased phosphorylation of JUN protein] (PMID 20493934)
- [macrophage stimulatory lipopeptide 2 co-treated with the compound] results in increased expression of LEP mRNA (PMID 18832182)
- [the compound co-treated with macrophage stimulatory lipopeptide 2] results in increased phosphorylation of MAPK1 protein (PMID 20600219)
- U 0126 inhibits the reaction [the compound results in increased phosphorylation of MAPK1 protein] (PMID 18495191)
- [the compound co-treated with macrophage stimulatory lipopeptide 2] results in increased phosphorylation of MAPK3 protein (PMID 20600219)
- U 0126 inhibits the reaction [the compound results in increased phosphorylation of MAPK3 protein] (PMID 18495191)
- pyrazolanthrone inhibits the reaction [the compound results in increased phosphorylation of MAPK8 protein] (PMID 18495191)
- SB 203580 promotes the reaction [the compound results in increased phosphorylation of MAPK8 protein] (PMID 18495191)
- [Potassium Dichromate co-treated with the compound] results in increased phosphorylation of MAPKAPK2 protein (PMID 20493934)
- the compound results in increased expression of and results in increased secretion of MMP9 protein (PMID 15020194)
- 2-(2-amino-3-methoxyphenyl)-4H-1-benzopyran-4-one inhibits the reaction [the compound results in increased expression of MYC protein] (PMID 19135467)
- benzyloxycarbonylleucyl-leucyl-leucine aldehyde inhibits the reaction [the compound results in increased degradation of MYC protein] (PMID 20046830)
- U 0126 inhibits the reaction [the compound results in increased expression of MYC protein] (PMID 19135467)
- USP28 protein inhibits the reaction [the compound results in increased degradation of MYC protein] (PMID 20046830)
- Ascorbic Acid inhibits the reaction [the compound results in increased expression of NDRG1 protein] (PMID 16288478)
- BAY 11-7085 inhibits the reaction [the compound results in increased degradation of NFKBIA protein] (PMID 17636246)
- [the compound results in increased degradation of NFKBIA protein] which results in increased activity of RELA protein (PMID 17636246)
- 3-aminobenzamide inhibits the reaction [PARP1 protein results in increased susceptibility to [Potassium Dichromate co-treated with the compound]] (PMID 20493934)
- the compound inhibits the reaction [Potassium Dichromate results in increased cleavage of and results in increased activity of PARP1 protein] (PMID 20493934)
- the compound results in increased cleavage of and results in increased activity of PARP1 protein (PMID 20493934)
- PARP1 protein results in increased susceptibility to [Potassium Dichromate co-treated with the compound] (PMID 20493934)
- Potassium Dichromate inhibits the reaction [the compound results in increased cleavage of and results in increased activity of PARP1 protein] (PMID 20493934)
- [macrophage stimulatory lipopeptide 2 co-treated with the compound] results in increased expression of PGF mRNA (PMID 18832182)
- [macrophage stimulatory lipopeptide 2 co-treated with the compound] results in decreased expression of PLAU mRNA (PMID 18832182)
- [Dinoprostone results in increased activity of PTGER2 protein] which results in increased susceptibility to the compound (PMID 23526216)
- the compound promotes the reaction [[Dinoprostone results in increased activity of PTGER2 protein] which results in increased chemical synthesis of Cyclic AMP] (PMID 23526216)
- [Dinoprostone results in increased activity of PTGER4 protein] which results in increased susceptibility to the compound (PMID 23526216)
- the compound promotes the reaction [[Dinoprostone results in increased activity of PTGER4 protein] which results in increased chemical synthesis of Cyclic AMP] (PMID 23526216)
- 2-(4-morpholinyl)-8-phenyl-4H-1-benzopyran-4-one inhibits the reaction [[the compound co-treated with macrophage stimulatory lipopeptide 2] results in increased expression of PTGS2 protein] (PMID 20600219)
- [the compound co-treated with Dinoprostone] results in increased expression of PTGS2 protein (PMID 18832182)
- [the compound co-treated with macrophage stimulatory lipopeptide 2] results in increased expression of PTGS2 protein (PMID 18832182, 20600219)
- the compound promotes the reaction [macrophage stimulatory lipopeptide 2 results in increased expression of PTGS2 mRNA] (PMID 18096868)
- PTGS2 protein promotes the reaction [[the compound co-treated with macrophage stimulatory lipopeptide 2] results in increased secretion of VEGFA protein] (PMID 18832182)
- SB 203580 inhibits the reaction [[the compound co-treated with macrophage stimulatory lipopeptide 2] results in increased expression of PTGS2 protein] (PMID 20600219)
- U 0126 inhibits the reaction [[the compound co-treated with macrophage stimulatory lipopeptide 2] results in increased expression of PTGS2 protein] (PMID 20600219)
- the compound results in increased phosphorylation of and affects the localization of RELA protein (PMID 25673294)
- [macrophage stimulatory lipopeptide 2 co-treated with the compound] results in decreased expression of S1PR1 mRNA (PMID 18832182)
- Ascorbic Acid inhibits the reaction [the compound results in decreased expression of SLC23A2 mRNA] (PMID 16288478)
- [macrophage stimulatory lipopeptide 2 co-treated with the compound] results in increased expression of SPHK1 mRNA (PMID 18832182)
- Acetylcysteine inhibits the reaction [the compound results in increased phosphorylation of STAT1 protein] (PMID 20525893)
- SB 203580 inhibits the reaction [the compound results in increased phosphorylation of STAT1 protein] (PMID 20525893)
- [macrophage stimulatory lipopeptide 2 co-treated with the compound] results in increased expression of THBS2 mRNA (PMID 18832182)
- SB 203580 inhibits the reaction [the compound results in increased expression of TNF protein] (PMID 35499276)
- [Tetradecanoylphorbol Acetate co-treated with the compound] results in increased expression of and results in increased secretion of TNF protein (PMID 24964617)
- TNF protein results in decreased susceptibility to the compound (PMID 11893692)
- U 0126 inhibits the reaction [the compound results in increased expression of TNF protein] (PMID 35499276)
- the compound inhibits the reaction [Potassium Dichromate results in increased phosphorylation of TP53 protein] (PMID 20493934)
- [macrophage stimulatory lipopeptide 2 co-treated with the compound] results in decreased expression of TYMP mRNA (PMID 18832182)
- benzyloxycarbonylleucyl-leucyl-leucine aldehyde inhibits the reaction [the compound results in decreased expression of USP28 protein] (PMID 20046830)
- [macrophage stimulatory lipopeptide 2 co-treated with the compound] results in increased expression of VEGFA mRNA (PMID 18832182)
- macrophage stimulatory lipopeptide 2 promotes the reaction [the compound results in increased secretion of VEGFA protein] (PMID 18832182)
- [the compound co-treated with Dinoprostone] results in increased secretion of VEGFA protein (PMID 18832182)

Effects on cell and tissue processes:
- the compound results in increased apoptotic nuclear changes, in Hep G2 Cells (PMID 34612572)
- Selenium inhibits the reaction [the compound results in increased apoptotic nuclear changes], in Hep G2 Cells (PMID 34612572)
- the compound results in increased apoptotic process, in Human Umbilical Vein Endothelial Cells (PMID 35499276)
- pyrazolanthrone inhibits the reaction [the compound results in increased apoptotic process], in Human Umbilical Vein Endothelial Cells (PMID 35499276)
- SB 203580 inhibits the reaction [the compound results in increased apoptotic process], in Human Umbilical Vein Endothelial Cells (PMID 35499276)
- U 0126 promotes the reaction [the compound results in increased apoptotic process], in Human Umbilical Vein Endothelial Cells (PMID 35499276)
- the compound affects cell migration, in Langerhans Cells, Cell Line (PMID 22683935)
- the compound results in increased cell migration, in Myeloid Progenitor Cells, Cell Line, Tumor (PMID 27196738)
- the compound results in increased cell migration, in Langerhans Cells, Cell Line, Tumor (PMID 21697260)
- the compound promotes the reaction [Oxygen deficiency results in increased cell population proliferation], in Bone Marrow, Mesoderm, Stem Cells (PMID 23568779)
- the compound results in decreased cell population proliferation, in Epidermis (PMID 12781210)
- the compound results in decreased cell population proliferation, in Embryo, Mammalian, Kidney, Cell Line (PMID 24962574)
- the compound results in decreased cell population proliferation, in Bone Marrow, Mesoderm, Stem Cells (PMID 23568779)
- the compound results in decreased cell population proliferation, in Keratinocytes, Cell Line (PMID 25290854)
- [the compound results in increased abundance of Nickel] which results in increased cell population proliferation, in Bronchi, Epithelial Cells, Cell Line, Transformed (PMID 37061066)
- the compound results in increased histone H3-K9 dimethylation, in Breast, Cell Line, Tumor (PMID 23546878)
- BAY 11-7085 inhibits the reaction [the compound results in increased interleukin-27 production], in Monocytes, Dendritic Cells, Cells, Cultured (PMID 30421605)
- IFNG protein promotes the reaction [the compound results in increased interleukin-27 production], in Monocytes, Dendritic Cells, Cells, Cultured (PMID 30421605)
- Janus Kinase Inhibitors inhibits the reaction [the compound results in increased interleukin-27 production], in Monocytes, Dendritic Cells, Cells, Cultured (PMID 30421605)
- the compound results in increased interleukin-27 production, in Monocytes, Dendritic Cells, Cells, Cultured (PMID 30421605)
- SB 203580 inhibits the reaction [the compound results in increased interleukin-27 production], in Monocytes, Dendritic Cells, Cells, Cultured (PMID 30421605)
- TLR4 protein affects the reaction [the compound results in increased interleukin-27 production], in Monocytes, Dendritic Cells, Cells, Cultured (PMID 30421605)
- the compound results in increased mature conventional dendritic cell differentiation, in Monocytes (PMID 25673294)
- the compound promotes the reaction [Reactive Oxygen Species results in increased membrane lipid catabolic process], in Human Umbilical Vein Endothelial Cells (PMID 35499276)
- the compound results in increased monocyte activation involved in immune response, in THP-1 Cells (PMID 29540657)
- the compound results in increased negative regulation of cell growth, in Human Umbilical Vein Endothelial Cells (PMID 35499276)
- the compound results in increased negative regulation of cell population proliferation, in Hep G2 Cells (PMID 34612572)
- Selenium inhibits the reaction [the compound results in increased negative regulation of cell population proliferation], in Hep G2 Cells (PMID 34612572)
- 2-(4-morpholinyl)-8-phenyl-4H-1-benzopyran-4-one inhibits the reaction [Selenium inhibits the reaction [the compound results in increased negative regulation of phosphatidylinositol 3-kinase activity]], in Hep G2 Cells (PMID 34612572)
- the compound results in increased negative regulation of phosphatidylinositol 3-kinase activity, in Hep G2 Cells (PMID 34612572)
- Selenium inhibits the reaction [the compound results in increased negative regulation of phosphatidylinositol 3-kinase activity], in Hep G2 Cells (PMID 34612572)
- 2-(4-morpholinyl)-8-phenyl-4H-1-benzopyran-4-one inhibits the reaction [Selenium inhibits the reaction [the compound results in increased negative regulation of protein kinase B signaling]], in Hep G2 Cells (PMID 34612572)
- the compound results in increased negative regulation of protein kinase B signaling, in Hep G2 Cells (PMID 34612572)
- Selenium inhibits the reaction [the compound results in increased negative regulation of protein kinase B signaling], in Hep G2 Cells (PMID 34612572)
- the compound results in increased positive regulation of cell death, in THP-1 Cells (PMID 29540657)
- the compound results in increased positive regulation of epithelial to mesenchymal transition, in Bronchi, Epithelial Cells, Cell Line (PMID 22714537)
- Dinoprostone promotes the reaction [the compound results in increased positive regulation of p38MAPK cascade], in Lung, Fibroblasts, Cells, Cultured (PMID 23526216)
- the compound promotes the reaction [Dinoprostone results in increased positive regulation of p38MAPK cascade], in Lung, Fibroblasts, Cells, Cultured (PMID 23526216)
- the compound results in increased positive regulation of p38MAPK cascade, in Lung, Fibroblasts, Cells, Cultured (PMID 23526216)
- the compound results in increased positive regulation of reactive oxygen species biosynthetic process, in Hep G2 Cells (PMID 34612572)
- Selenium inhibits the reaction [the compound results in increased positive regulation of reactive oxygen species biosynthetic process], in Hep G2 Cells (PMID 34612572)
- the compound results in increased production of molecular mediator involved in inflammatory response, in Human Umbilical Vein Endothelial Cells (PMID 35499276)
- the compound results in increased reactive oxygen species metabolic process, in Embryonic Structures, Kidney, Cell Line (PMID 24412756)
- the compound promotes the reaction [Reactive Oxygen Species results in increased response to oxidative stress], in Human Umbilical Vein Endothelial Cells (PMID 35499276)
- [the compound results in increased abundance of Nickel] which affects RNA methylation, in Bronchi, Epithelial Cells, Cell Line, Transformed (PMID 37061066)
- [[the compound results in increased abundance of Nickel] which affects RNA methylation] which results in increased abundance of 6-methyladenine, in Bronchi, Epithelial Cells, Cell Line, Transformed (PMID 37061066)
- [[the compound results in increased abundance of Nickel] which co-treated with CGA protein] results in decreased testosterone biosynthetic process, in Leydig Cells, Cells, Cultured (PMID 31734292)

Compound: nickel sulfate (MeSH C029938)
